Ligand: COL2A1
Organism: Homo sapiens
Protein name: Collagen alpha-1(II) chain

Receptors in cell-cell communication lists:
1. DDR1 (Epithelial discoidin domain-containing receptor 1): listed by Baccin 2019 (via LIANA), CellTalkDB, Cellinker (via LIANA), ConnectomeDB2025, EMBRACE (via LIANA), ICELLNET v2, LIANA consensus, LRdb, NicheNet v1, NicheNet v2, OmniPath ligrecextra, Ramilowski 2015, connectomeDB2020, iTALK; ECM interaction: COL; secreted ligand; inferred from the human pair; literature supported; predicted; PMID 16626936, 9659900, 21421911
2. MAG (Myelin-associated glycoprotein): listed by Baccin 2019 (via LIANA), CellTalkDB, Cellinker (via LIANA), EMBRACE (via LIANA), LIANA consensus, LRdb, NicheNet v1, NicheNet v2, OmniPath ligrecextra, Ramilowski 2015, connectomeDB2020, iTALK; secreted ligand; literature supported; predicted; PMID 26198319, 32196115, 2446864
3. ITGB1 (Integrin beta-1): listed by CellTalkDB, ConnectomeDB2025, EMBRACE (via LIANA), HPMR (via LIANA), LRdb, NicheNet v1, NicheNet v2, OmniPath ligrecextra, Ramilowski 2015, connectomeDB2020, iTALK; secreted ligand; literature supported; stimulation; PMID 7688313, 9685391, 30854241, 7520045
4. ITGA10 (Integrin alpha-10): listed by CellTalkDB, ConnectomeDB2025, HPMR (via LIANA), LRdb, NicheNet v1, NicheNet v2, OmniPath ligrecextra, Ramilowski 2015, connectomeDB2020, iTALK; secreted ligand; literature supported; stimulation; PMID 9685391
5. ITGA2 (Integrin alpha-2): listed by CellTalkDB, ConnectomeDB2025, EMBRACE (via LIANA), LRdb, NicheNet v1, NicheNet v2, OmniPath ligrecextra, Ramilowski 2015, connectomeDB2020, iTALK; secreted ligand; literature supported; stimulation; PMID 7688313, 10713152, 16043429, 7520045, 23922814
6. ITGA2B (Integrin alpha-IIb): listed by CellTalkDB, Cellinker (via LIANA), EMBRACE (via LIANA), LIANA consensus, LRdb, NicheNet v1, NicheNet v2, OmniPath ligrecextra, Ramilowski 2015, iTALK; literature supported; predicted; stimulation; PMID 10772239, 7520045
7. TNFRSF10A (Tumor necrosis factor receptor superfamily member 10A): listed by CellTalkDB, Cellinker (via LIANA), LIANA consensus, LRdb, NicheNet v1, NicheNet v2, OmniPath ligrecextra, Ramilowski 2015, connectomeDB2020, iTALK; secreted ligand; literature supported; predicted; PMID 9811967, 16189514
8. ITGA1 (Integrin alpha-1): listed by CellTalkDB, ConnectomeDB2025, EMBRACE (via LIANA), LRdb, NicheNet v1, NicheNet v2, OmniPath ligrecextra, Ramilowski 2015, iTALK; putative; stimulation; PMID 32196115, 16043429
9. ITGA10+ITGB1: listed by CellChatDB (via LIANA), CellChatDB v2, CellPhoneDB (via LIANA), Cellinker (via LIANA), ICELLNET (via LIANA), LIANA consensus, OmniPath ligrecextra; COLLAGEN signalling; ecm-receptor; KEGG: hsa04512; stimulation; PMID 9685391, 16988024, 26857815, 25169886, 15147720, 21421911
10. ITGA11+ITGB1: listed by CellChatDB (via LIANA), CellChatDB v2, CellPhoneDB (via LIANA), Cellinker (via LIANA), ICELLNET (via LIANA), LIANA consensus, OmniPath ligrecextra; COLLAGEN signalling; ecm-receptor; KEGG: hsa04512; PMID 9685391, 7688313, 16988024, 26857815, 15147720, 21421911
11. ITGA2+ITGB1: listed by CellChatDB (via LIANA), CellChatDB v2, CellPhoneDB (via LIANA), Cellinker (via LIANA), ICELLNET (via LIANA), LIANA consensus, OmniPath ligrecextra; COLLAGEN signalling; ecm-receptor; KEGG: hsa04512; stimulation; PMID 7688313, 16988024, 26857815, 15147720, 21421911
12. CD44 (CD44 antigen): listed by CellChatDB (via LIANA), CellChatDB v2, LIANA consensus, NicheNet v1, NicheNet v2, OmniPath ligrecextra; COLLAGEN signalling; ecm-receptor; KEGG: hsa04512; stimulation
13. GP6 (Platelet glycoprotein VI): listed by CellChatDB (via LIANA), CellChatDB v2, LIANA consensus, NicheNet v1, NicheNet v2, OmniPath ligrecextra; COLLAGEN signalling; ecm-receptor; KEGG: hsa04512; stimulation
14. SDC1 (Syndecan-1): listed by CellChatDB (via LIANA), CellChatDB v2, LIANA consensus, NicheNet v1, NicheNet v2, OmniPath ligrecextra; COLLAGEN signalling; ecm-receptor; KEGG: hsa04512; stimulation
15. ITGA1+ITGB1: listed by CellChatDB (via LIANA), CellChatDB v2, CellPhoneDB (via LIANA), ICELLNET (via LIANA), LIANA consensus; COLLAGEN signalling; ecm-receptor; KEGG: hsa04512
16. ITGA3+ITGB1: listed by CellChatDB (via LIANA), CellChatDB v2, LIANA consensus, OmniPath ligrecextra; COLLAGEN signalling; ecm-receptor; KEGG: hsa04512
17. ITGA9+ITGB1: listed by CellChatDB (via LIANA), CellChatDB v2, LIANA consensus, OmniPath ligrecextra; COLLAGEN signalling; ecm-receptor; KEGG: hsa04512
18. ITGAV+ITGB8: listed by CellChatDB (via LIANA), CellChatDB v2, LIANA consensus, OmniPath ligrecextra; COLLAGEN signalling; ecm-receptor; KEGG: hsa04512
19. OR1E1 (Olfactory receptor 1E1): listed by LRdb, OmniPath ligrecextra, Ramilowski 2015, iTALK; putative
20. SDC4 (Syndecan-4): listed by CellChatDB (via LIANA), CellChatDB v2, OmniPath ligrecextra; COLLAGEN signalling; ecm-receptor; KEGG: hsa04512; stimulation
21. DDR2 (Discoidin domain-containing receptor 2): listed by Cellinker (via LIANA), ConnectomeDB2025; inferred from the human pair; PMID 15544808, 17703188, 9659900
22. ITGA11 (Integrin alpha-11): listed by NicheNet v1, NicheNet v2
23. ITGA3 (Integrin alpha-3): listed by NicheNet v1, NicheNet v2
24. ITGA9 (Integrin alpha-9): listed by NicheNet v1, NicheNet v2
25. ITGAV (Integrin alpha-V): listed by NicheNet v1, NicheNet v2
26. ITGB1+ITGA1: listed by CellPhoneDB v5, ICELLNET v2; Adhesion by Collagen/Integrin; adhesion-adhesion; ECM interaction: COL; PMID 15147720, 26857815, 16988024, 21421911
27. ITGB1+ITGA10: listed by CellPhoneDB v5, ICELLNET v2; Adhesion by Collagen/Integrin; adhesion-adhesion; ECM interaction: COL; PMID 15147720, 26857815, 16988024, 21421911
28. ITGB1+ITGA11: listed by CellPhoneDB v5, ICELLNET v2; Adhesion by Collagen/Integrin; adhesion-adhesion; ECM interaction: COL; PMID 15147720, 26857815, 16988024, 21421911
29. ITGB1+ITGA2: listed by CellPhoneDB v5, ICELLNET v2; Adhesion by Collagen/Integrin; adhesion-adhesion; ECM interaction: COL; PMID 15147720, 26857815, 16988024, 21421911
30. ITGB8 (Integrin beta-8): listed by NicheNet v1, NicheNet v2
31. CD93 (Complement component C1q receptor): listed by Cellinker (via LIANA)
32. LAIR1 (Leukocyte-associated immunoglobulin-like receptor 1): listed by Cellinker (via LIANA)
33. OSCAR (Osteoclast-associated immunoglobulin-like receptor): listed by ConnectomeDB2025; inferred from the human pair; PMID 21841309